A glycan

[Properties]
  Mass: 554.6
  Composition: (LFuc2Me4Ac)1 (LRha2Me)1 (LRha2Me4Me)1

This glycan is (LFuc2Me4Ac)1 (LRha2Me)1 (LRha2Me4Me)1.
KEGG glycan G09059

[Cross-references]
  CCSD
  GlyTouCan: G22827CG
  JCGGDB: JCGG-STR014455
